Source: MetaCyc pathway diagram

Processes:
1. glycerol + NAD+ <=> NADH + dihydroxyacetone + H+
   catalysed by: GldA (needs or is activated by ammonium, K+, Rb+) (inhibited by 8-hydroxyquinoline, o-phenanthroline, Ca2+, N-ethylmaleimide, Cu2+); glycerol dehydrogenase (needs or is activated by ammonium) (inhibited by 2-mercaptoethanol, dithioerythritol, EDTA, N-ethylmaleimide, iodoacetamide); DhaD (needs or is activated by Mn2+) (inhibited by Zn2+)
2. ATP + dihydroxyacetone => H+ + ADP + DHAP
   catalysed by: dihydroxyacetone kinase; DhaK (needs or is activated by Mg2+, Ca2+); dihydroxyacetone kinase 1; dihydroxyacetone kinase 2; dihydroxyacetone kinase / FAD-AMP lyase (cyclizing)
3. DHAP <=> D-glyceraldehyde 3-phosphate
   catalysed by: TpiA (inhibited by 2-phosphoglycolate); TpiA; At3g55440 (inhibited by GSSG); cpTPI [chloroplast] (inhibited by arsenate [chloroplast], copper sulfate [chloroplast], iodoacetate [chloroplast], 2-phospho-D-glycerate [chloroplast], p-hydroxymercuribenzoate [chloroplast]); TIM; Pgk; cTPI (inhibited by p-hydroxymercuribenzoate, iodoacetate, copper sulfate, arsenate, 2-phosphoglycolate); cytosolic triose phosphate isomerase (inhibited by 2,3-diphospho-D-glycerate, F6P, citrate, 2-phosphoglycolate, β-D-fructose 1,6-bisphosphate, phosphoenolpyruvate, 3-phospho-D-glycerate, chloroacetol-phosphate, α-D-glucopyranose 1-phosphate, 2-phospho-D-glycerate, succinate, ATP, β-D-glucose 6-phosphate)
4. D-glyceraldehyde 3-phosphate + phosphate + NAD+ <=> H+ + NADH + 13-DPG
   catalysed by: glyceraldehyde 3-phosphate dehydrogenase (inhibited by p-chloromercuribenzoate, Hg2+, Cu2+, iodoacetamide); Gap; glyceraldehyde 3-phosphate dehydrogenase; glyceraldehyde-3-phosphate dehydrogenase; testis-specific glyceraldehyde-3-phosphate dehydrogenase; GAPDH; NAD-dependent glyceraldehyde-3-phosphate dehydrogenase [chloroplast]; GapA; GapC (inhibited by ATP, NADH, cyclic-AMP, β-D-fructose 1,6-bisphosphate, phosphoenolpyruvate, ADP, AMP); GAPDH (inhibited by NADH, 2,3-diphospho-D-glycerate); Gap (inhibited by L-glyceraldehyde 3-phosphate, D-glyceraldehyde 3-phosphate, arsenate); GapA (needs or is activated by arsenate) (inhibited by iodoacetate)
5. 13-DPG + ADP <=> 3-phospho-D-glycerate + ATP
   catalysed by: cytosolic 3-phosphoglycerate kinase (inhibited by ATP); Pgk; phosphoglycerate kinase 2; plastidic 3-phosphoglycerate kinase [chloroplast] (inhibited by ATP [chloroplast]); PRP 2; phosphoglycerate kinase
6. 3-phospho-D-glycerate <=> 2-phospho-D-glycerate
   catalysed by: phosphoglycerate mutase; 2,3-bisphosphoglycerate-independent phosphoglycerate mutase 2; plastidic cofactor-independent phosphoglycerate mutase [plastid]; iPGM (needs or is activated by Mg2+); PgmI; 2,3-bisphosphoglycerate-independent phosphoglycerate mutase 1; cytosolic cofactor-independent phosphoglycerate mutase; GpmM; cytoplasmic 2,3-bisphosphoglycerate-independent phosphoglycerate mutase; Pgm (needs or is activated by Mn2+, Mg2+, Co2+)
7. 2-phospho-D-glycerate <=> phosphoenolpyruvate + H2O
   catalysed by: Eno; cytosolic enolase (needs or is activated by Mg2+) (inhibited by diphosphate, fluoride, Ni2+, Ca2+, 2-phosphoglycolate); Eno (needs or is activated by Mg2+) (inhibited by acidulated phosphate fluoride, fluoride); Hev b9; enolase; Eno (needs or is activated by Mg2+) (inhibited by phosphate, fluoride); Eno (needs or is activated by Mg2+) (inhibited by fluoride); MBP-1; MSE; NSE; Eno (needs or is activated by Mn2+, Mg2+) (inhibited by D-threo-isocitrate, citrate); LOS2 [cytoplasm]; plastidic enolase [chloroplast] (needs or is activated by Mg2+ [chloroplast]) (inhibited by Ni2+ [chloroplast], Ca2+ [chloroplast], diphosphate [chloroplast], fluoride [chloroplast], 2-phosphoglycolate [chloroplast])
8. ADP + H+ + phosphoenolpyruvate <=> ATP + pyruvate
   catalysed by: Pyk (needs or is activated by Mg2+, β-D-fructose 1,6-bisphosphate); pyruvate kinase R/L; Pyk; pyruvate kinase; plastidic pyruvate kinase (needs or is activated by GDP [leucoplast], UDP [leucoplast], 3-phospho-D-glycerate [leucoplast], Mg2+ [leucoplast], K+ [leucoplast], CMP [leucoplast], asp [leucoplast], GMP [leucoplast], AMP [leucoplast], phosphate [leucoplast], trp [leucoplast]) (inhibited by Ca2+ [leucoplast], oxalate [leucoplast], ATP [leucoplast], Ni2+ [leucoplast], citrate [leucoplast], fumarate [leucoplast]); cytosolic pyruvate kinase (needs or is activated by Mg2+, K+) (inhibited by ATP, β-D-fructose 1,6-bisphosphate, glu); cytosolic pyruvate kinase (needs or is activated by asp, Mg2+, K+) (inhibited by glu, quercetin, oxalate, rutin); Pyk (needs or is activated by Mn2+, Mg2+, phosphoenolpyruvate, Co2+); CTHBP; plastidic pyruvate kinase (pyruvate kinase β subunit, pyruvate kinase α subunit) (needs or is activated by D-gluconate 6-phosphate [plastid], K+ [plastid], Mg2+ [plastid]) (inhibited by 2-oxoglutarate [plastid], citrate [plastid], oxalate [plastid]); pyruvate kinase (needs or is activated by cyclic-AMP, Mg2+, Mn2+, glucose-1,6-bisphosphate, β-D-fructose 1,6-bisphosphate) (inhibited by ATP, ADP, ala, Ca2+); PykF (needs or is activated by Ca2+, K+, Mg2+, β-D-fructose 1,6-bisphosphate) (inhibited by GTP, ATP, Ca2+, succinyl-CoA); PykF (needs or is activated by Mn2+, Mg2+, ammonium, K+, β-D-fructose 1,6-bisphosphate) (inhibited by phosphate); PykA (needs or is activated by D-ribose 5-phosphate, D-glucose 6-phosphate, K+, Mg2+, AMP) (inhibited by phosphate)
9. coenzyme A + 2 an oxidized ferredoxin [iron-sulfur] cluster + pyruvate <=> acetyl-CoA + 2 a reduced ferredoxin [iron-sulfur] cluster + CO2 + H+
   catalysed by: pyruvate synthase; Cre11.g473950.t1.1; pyruvate synthase (PorC, PorB, PorD, PorA); PfoA (needs or is activated by thiamine diphosphate) (inhibited by coenzyme A); PfoA (needs or is activated by a [4Fe-4S] iron-sulfur cluster, thiamine diphosphate) (inhibited by acetyl-CoA); pyruvate decarboxylase / pyruvate ferredoxin oxidoreductase (PorB, PorA, PorD, PorG); pyruvate:ferredoxin oxidoreductase (β subunit, α subunit) (needs or is activated by a [4Fe-4S] iron-sulfur cluster, thiamine diphosphate) (inhibited by coenzyme A); OFOR (2-oxoacid:ferredoxin oxidoreductase α subunit, 2-oxoacid:ferredoxin oxidoreductase β subunit); pyruvate-ferredoxin oxidoreductase; pyruvate:ferredoxin oxidoreductase; pyruvate:ferredoxin oxidoreductase (PorC, PorB, PorD, PorA) (needs or is activated by a [2Fe-2S] iron-sulfur cluster, a [4Fe-4S] iron-sulfur cluster, thiamine diphosphate) (inhibited by nitrite); pyruvate synthase (PorD, PorB, PorA, PorC); pyruvate:ferredoxin oxidoreductase (PorE, PorD, PorG, PorA, PorB)
10. 2 acetyl-CoA <=> acetoacetyl-CoA + coenzyme A
   catalysed by: Erg10; mitochondrial acetyl-CoA acetyltransferase (needs or is activated by Na+ [mitochondrial matrix], K+ [mitochondrial matrix]); MvaE (inhibited by coenzyme A); acetoacetyl-CoA thiolase; BktB; acetyl-CoA C-acetyltransferase; AtoB (inhibited by acetoacetyl-CoA); PhaA; cytosolic acetyl-CoA acetyltransferase; Thl (inhibited by iodoacetamide, ATP, coenzyme A, 5,5'-dithio-bis-2-nitrobenzoate, butanoyl-CoA); acetyl-CoA acetyltransferase; PhbA
11. H+ + acetoacetyl-CoA + NADH => (S)-3-hydroxybutanoyl-CoA + NAD+
   catalysed by: Hbd; MdpX; crotonyl-CoA hydratase/(S)-3-hydroxybutyryl-CoA dehydrogenase
12. (S)-3-hydroxybutanoyl-CoA <=> H2O + crotonyl-CoA
   catalysed by: crotonyl-CoA hydratase/(S)-3-hydroxybutyryl-CoA dehydrogenase; Crt (inhibited by crotonyl-CoA); enoyl-CoA hydratase; Ech; crotonase
13. crotonyl-CoA + a reduced electron-transfer flavoprotein <=> butanoyl-CoA + an oxidized electron-transfer flavoprotein + H+
   catalysed by: butyryl-CoA dehydrogenase; Bcd; SCAD
14. butanoyl-CoA + H+ + NAD(P)H <=> butan-1-al + NAD(P)+ + coenzyme A
   catalysed by: P0035; AdhE
15. NADH + H+ + butan-1-al <=> butan-1-ol + NAD+
   catalysed by: BdhA (needs or is activated by Zn2+) (inhibited by 4,7-phenanthroline, (S)-NADHX, o-phenanthroline, butanoyl-CoA, coenzyme A, butan-1-ol, ATP, acetyl-CoA); P0035; AdhE; BdhB; YLL056C (inhibited by Zn2+, Cu2+, Ni2+)
16. H+ + NADPH + butan-1-al <=> butan-1-ol + NADP+
   catalysed by: aldehyde reductase (chloroplastic); aldehyde reductase; aldo-keto reductase family 4 member C9 [chloroplast]; NADPH-dependent butanol dehydrogenas; aldehyde reductase (chloroplastic) [chloroplast]

Pathway name: glycerol degradation to butanol

Identifier: PWY-7003
